# STE20-related kinase adapter protein alpha (gene STRADA, UniProt Q7RTN6, HMDBP14114); also called STRAD alpha, STE20-related adapter protein, Serologically defined breast cancer antigen NY-BR-96

Organism: Homo sapiens
Specific function: Pseudokinase which, in complex with CAB39/MO25 (CAB39/MO25alpha or CAB39L/MO25beta), binds to and activates STK11/LKB1. Adopts a closed conformation typical of active protein kinases and binds STK11/LKB1 as a pseudosubstrate, promoting conformational change of STK11/LKB1 in an active conformation.
Domains: Pkinase (PF00069)

## Associated metabolites
Pseudosubstrate

## Pathways
AMPK signaling pathway (map04152); mTOR signaling pathway (map04150)

## Gene Ontology
Biological process: activation of protein kinase activity; protein export from nucleus; protein phosphorylation; cell cycle arrest
Cellular component: cytoplasm; nucleoplasm; nucleus; cytosol
Molecular function: protein kinase activator activity; kinase binding; ATP binding; protein serine/threonine kinase activator activity

## References
PMID 14702039, PMID 19369195, PMID 16625196, PMID 17974005, PMID 17344846, PMID 12805220, PMID 14517248, PMID 12747765, PMID 23186163, PMID 17522105, PMID 14730349, PMID 19892943